citramalate lyase
EC 4.1.3.22
Class: Lyases > Carbon-carbon lyases > Oxo-acid-lyases
Systematic name: (2S)-2-hydroxy-2-methylbutanedioate pyruvate-lyase (acetate-forming)
Also called: citramalate pyruvate-lyase; citramalate synthase; citramalic-condensing enzyme; citramalate synthetase; citramalic synthase; (S)-citramalate lyase; (+)-citramalate pyruvate-lyase; citramalate pyruvate lyase; (3S)-citramalate pyruvate-lyase; (2S)-2-hydroxy-2-methylbutanedioate pyruvate-lyase

[Reaction]
  (2S)-2-hydroxy-2-methylbutanedioate = acetate + pyruvate

[Reactions in KEGG]
  (S)-2-Methylmalate <=> Acetate + Pyruvate (R00325)

[Substrates]
  (2S)-2-hydroxy-2-methylbutanedioate

[Products]
  acetate; pyruvate

[Pathways]
  C5-Branched dibasic acid metabolism (map00660)
  Metabolic pathways (map01100)

[Comment]
  The enzyme can be dissociated into components, two of which are identical with EC 2.8.3.11 (citramalate CoA-transferase) and EC 4.1.3.25 (citramalyl-CoA lyase).

[History]
  EC 4.1.3.22 created 1972

[References]
  Barker HA. Citramalate lyase of Clostridium tetanomorphum. Arch Mikrobiol 59:4-12 (1967) PMID:4301387
  Dimroth P et al. Isolation and function of the subunits of citramalate lyase and formation of hybrids with the subunits of citrate lyase. Eur J Biochem 80:469-77 (1977) PMID:923590
